Antidepressant potential of ghrelin, which exerts neuroprotective effects by promoting neuronal proliferation and neurotrophic factor production in the brain
Ghrelin/GHSR System in Depressive Disorder: Pathologic Roles and Therapeutic Implications. Xingli Pan, et al. Curr Issues Mol Biol. 2024 Jul;46(7). PMC11275499, F1

The antidepressant potential of ghrelin, which exerts neuroprotective effects by promoting neuronal proliferation and neurotrophic factor production in the brain. Ghrelin can inhibit apoptosis, reduce inflammation, increase astrocyte production, and significantly inhibit the process of depression. Ghrelin interacts with GHSR1a to increase the proliferation of hippocampal NSCs by increasing the expression of the Jak2/STAT3 signaling pathway, which also indirectly upregulates the PI3K/Akt/mTOR pathway to jointly exert neuronal protective effects. In addition, ghrelin binding to its receptor can also increase the expression of the PI3K/Akt signaling pathway, play a pro-neural cell proliferation role by promoting the phosphorylation of downstream molecules (mTOR and p70S6K), and inactivate GSK-3β by promoting GSK-3β phosphorylation, which can further increase the nuclear translocation of β-catenin, thus decreasing cellular apoptosis, playing a role in promoting cell survival. The activation of this pathway also promotes the proliferation of astrocytes and the communication of neurons in the brain. Moreover, ghrelin treatment can inhibit the p38-MAPK signaling pathway, increase GR expression, and inhibit glucocorticoid resistance in depressed patients. Additionally, ghrelin increases CREB phosphorylation by promoting the expression of the cAMP/CREB signaling pathway, thus regulating BDNF transcription and eventually exerting neuroprotective effects to inhibit depression. Besides this, ghrelin levels increase in the regulation of inflammatory response; further, this hormone downregulates neutrophil transport and the amount of pro-inflammatory cytokines, thus reducing inflammation, and it also increases the expression of BDNF and improves neurobehavioral function. In the figure, the subtraction symbol indicates inhibitory/suppressing action, while the addition symbol indicates stimulatory action. The P labeled in the circle represents substrate phosphorylation. ↑, increase; ↓, decrease

Text mining of the figure suggests these Homo sapiens genes: JAK2, STAT3, MTOR, CTNNB1, BDNF
